# HisR regulon

Organism: Moorella thermoacetica ATCC 39073
Source: RegPrecise 3
Regulator type: Transcription factor
Regulation mode: repressor
Size: 8 genes in 1 operons
Method: comparative genomics reconstruction; positions are relative to the first gene's start codon

Regulated operons:
- hisZ-hisG-hisD-hisB-hisH-hisA-hisF-hisIE. Site: TACGTTAACATAGTAAAGTA at -32 (score 5.4). Genes: hisZ (Moth_2037): ATP phosphoribosyltransferase regulatory subunit (EC 2.4.2.17); hisG (Moth_2036): ATP phosphoribosyltransferase catalytic subunit (EC 2.4.2.17); hisD (Moth_2035): Histidinol dehydrogenase (EC 1.1.1.23); hisB (Moth_2034): Imidazoleglycerol-phosphate dehydratase (EC 4.2.1.19); hisH (Moth_2033): Imidazole glycerol phosphate synthase amidotransferase subunit (EC 2.4.2.-); hisA (Moth_2032): Phosphoribosylformimino-5-aminoimidazole carboxamide ribotide isomerase (EC 5.3.1.16); hisF (Moth_2031): Imidazole glycerol phosphate synthase cyclase subunit (EC 4.1.3.-); hisIE (Moth_2030): Phosphoribosyl-AMP cyclohydrolase (EC 3.5.4.19) / Phosphoribosyl-ATP pyrophosphatase (EC 3.6.1.31).

Biological process: Histidine biosynthesis
Effector: Histidine
Regulator family: TrpR
Regulator locus tag: Moth_2038
Regulog: HisR - Thermoanaerobacterales
